LIN9-BMYB complex

Organism: Homo sapiens

Subunits:
Protein lin-9 homolog (LIN9, UniProt Q5TKA1). Acts as a tumor suppressor. Inhibits DNA synthesis. Its ability to inhibit oncogenic transformation is mediated through its association with RB1. Plays a role in the expression of genes required for the G1/S transition.
Myb-related protein B (MYBL2, UniProt P10244). Transcription factor involved in the regulation of cell survival, proliferation, and differentiation. Transactivates the expression of the CLU gene.